Type: protein
Organism: Homo sapiens

Curated causal relations that act on it:
1. AXL (Tyrosine-protein kinase receptor UFO) up-regulates the quantity of [this protein] by phosphorylation at Tyr483 (GPLDGSPyAQVQRPP).
  Evidence (PMID 30419905; Homo sapiens): In this study, however, we demonstrate for the first time that Axl directly binds to and phosphorylates [this protein] at Y483. Overall these results suggest that Axl positively regulates [this protein] expression.

Regulated entity: TNS2
Identifier: Q63HR2
Protein name: Tensin-2